Automatic matches of the figure's words to Homo sapiens gene names (unchecked): JAK2, STAT3, PROX1

Caption: Proposed model of KSHV-induced lymphatic reprogramming of endothelial cells. KSHV infection of endothelial cells induces the secretion of a soluble factor that activates the gp130 receptor. Activation of the gp130 receptor activates JAK2, which directly phosphorylates and activates STAT3. Downstream of gp130, JAK2 also promotes the activation of PI3K to phosphorylate Akt. Prox1 is induced downstream of the PI3K/Akt pathway and regulates VEGFR-3 induction and podoplanin expression. STAT3 regulates gp130 induction, and its persistent activation controls a positive autoregulatory loop of the entire signaling pathway. Arrows with solid lines, direct regulation; arrows with dashed lines, indirect regulation of the target.
Paper: Activation of Akt through gp130 Receptor Signaling Is Required for Kaposi's Sarcoma-Associated Herpesvirus-Induced Lymphatic Reprogramming of Endothelial Cells . Valerie A. Morris, et al. J Virol. 2008 Sep;82(17):8771-8779. PMC2519632, F6
Pathway figure: Proposed model of KSHV-induced lymphatic reprogramming of endothelial cells
